Ortholog: glutathione transport system permease protein
KEGG ortholog K13891
Symbol: gsiD

Pathways:
  ABC transporters (map02010)

Functional classification:
  KEGG Orthology (KO) > Brite Hierarchies > Protein families: signaling and cellular processes > Transporters
  Transporters > ABC transporters, prokaryotic type > Peptide and nickel transporters > Glutathione transporter

Genes in model organisms:
  Escherichia coli K-12 MG1655: gsiD
  Mycobacterium tuberculosis H37Rv: oppC

Cross-references:
  COG: COG1173
  TC: 3.A.1.5.11 3.A.1.5.26

References:
  Suzuki H et al. The yliA, -B, -C, and -D genes of Escherichia coli K-12 encode a novel glutathione importer with an ATP-binding cassette. J Bacteriol 187:5861-7 (2005) doi:10.1128/JB.187.17.5861-5867.2005
  Dasgupta A et al. An oligopeptide transporter of Mycobacterium tuberculosis regulates cytokine release and apoptosis of infected macrophages. PLoS One 5:e12225 (2010) doi:10.1371/journal.pone.0012225
